Organism: Yersinia pestis bv. Antiqua (strain Antiqua)

Sub-pathway: (S)-tetrahydrodipicolinate from L-aspartate
Step 4 of 4: 4-hydroxy-tetrahydrodipicolinate reductase, gene dapB (YPA_4073), UniProt Q1C0I8, EC 1.17.1.8
  (S)-2,3,4,5-tetrahydrodipicolinate + NAD(+) + H2O = (2S,4S)-4-hydroxy-2,3,4,5-tetrahydrodipicolinate + NADH + H(+) [RHEA:35323]
  (S)-2,3,4,5-tetrahydrodipicolinate + NADP(+) + H2O = (2S,4S)-4-hydroxy-2,3,4,5-tetrahydrodipicolinate + NADPH + H(+) [RHEA:35331]
  Location: Cytoplasm
  Evidence for the pathway: by sequence model

Sub-pathway: LL-2,6-diaminopimelate from (S)-tetrahydrodipicolinate (succinylase route)
Step 1 of 3: 2,3,4,5-tetrahydropyridine-2,6-dicarboxylate N-succinyltransferase, gene dapD (YPA_0515), UniProt Q1CAN9, EC 2.3.1.117
  (S)-2,3,4,5-tetrahydrodipicolinate + succinyl-CoA + H2O = (S)-2-succinylamino-6-oxoheptanedioate + CoA [RHEA:17325]
  Location: Cytoplasm
  Evidence for the pathway: by sequence model
Step 3 of 3: Succinyl-diaminopimelate desuccinylase, gene dapE (YPA_2244), UniProt Q1C5R3, EC 3.5.1.18
  N-succinyl-(2S,6S)-2,6-diaminopimelate + H2O = (2S,6S)-2,6-diaminopimelate + succinate [RHEA:22608]
  Cofactors: Zn(2+), Co(2+)
  Evidence for the pathway: by sequence model

Sub-pathway: DL-2,6-diaminopimelate from LL-2,6-diaminopimelate
Step 1 of 1: Diaminopimelate epimerase, gene dapF (YPA_0177), UniProt Q1CBM6, EC 5.1.1.7
  (2S,6S)-2,6-diaminopimelate = meso-2,6-diaminopimelate [RHEA:15393]
  Location: Cytoplasm
  Function: Catalyzes the stereoinversion of LL-2,6-diaminopimelate (L,L-DAP) to meso-diaminopimelate (meso-DAP), a precursor of L-lysine and an essential component of the bacterial peptidoglycan.
  Evidence for the pathway: by sequence model

Pathway: L-lysine biosynthesis via DAP pathway (amino-acid biosynthesis) in Yersinia pestis bv. Antiqua (strain Antiqua).
